Relations of Homo sapiens SLC13A1 in Comparative Toxicogenomics Database, through Pathway Commons
This database curates links between chemicals and genes. Its gene-to-gene pairs are inferred by rule, often only because both genes are linked to the same chemical, so the cited papers may not show a direct effect.

SLC13A1 is affected by CGP 52608 [PMID 28238834]; Zinc deficiency [PMID 18356318]; arsenite(3-) [PMID 23974009]; benzo[a]pyrene [PMID 27901495]; paracetamol [PMID 22230336]; sulforaphane [PMID 31838189].
SLC13A1 is in a complex with RORA.